EC 3.5.1.19: nicotinamidase (BRENDA) (part 4 of 5)
Reaction: nicotinamide + H2O = nicotinate + NH3

Function (continued):
- physiological function (the enzyme is involved in the maintenance of NAD+ homeostasis and in the NAD+ salvage pathway of most prokaryotes); Acidilobus saccharovorans [Stekhanova 2014a]
- physiological function (the reaction product pyrazinoic acid inhibits Mycobacterium tuberculosis type I fatty acid synthase, represses mycolic acid biosynthesis, and appears to affect membrane energetics and acidification of the cytoplasm); Acinetobacter baumannii [Fyfe 2009]

Localisation:
- capsule; Mycobacterium tuberculosis [Raynaud 1998]
- cell surface (surface location); Mycolicibacterium fortuitum [Raynaud 1998]
- cytoplasm; Riemerella anatipestifer [Wang 2016]
- cytosol (under physiological conditions, the enzyme displays a diffuse, mainly cytosolic localization); Leishmania infantum [Gazanion 2011]
- extracellular; Mycobacterium tuberculosis, Mycobacterium tuberculosis variant bovis [Raynaud 1998]
- extracellular (secreted isoform of PNC-1); Caenorhabditis elegans [Vrablik 2009]
- intracellular (internal location); Mycolicibacterium phlei, Mycobacterium kansasii [Raynaud 1998]
- microsome; Rattus norvegicus, Oryctolagus cuniculus [Petrack 1965]
- mitochondrion; Rattus norvegicus [Petrack 1965]

Source tissue:
- expressed in all tissues; Arabidopsis thaliana [Wang 2007]
- no activity detected in: kidney, spleen, heart, brain, testis, muscle, lung and pancreas; Rattus norvegicus [Shibata 1986]
- the pathogen is cultured in human HeLa cells and in murine bone marrow macrophages, co-localizes with host late endosomes or lysosomes; Brucella abortus [Kim 2004]
- C-1300 cell (C1300 neuroblastoma M1 clonal cell line); Mus musculus [Wintzerith 1980]
- cotyledon; Vigna radiata var. radiata [Zheng 2005]
- embryo (embryonic axis); Vigna radiata var. radiata [Zheng 2005]
- erythrocyte (human erythrocytes infected with Plasmodium falciparum); Plasmodium falciparum [Zrez 1990]
- liver; Rattus norvegicus, Oryctolagus cuniculus [Shibata 1986, Petrack 1965, Albizati 1972, Gillam 1973]
- promastigote; Leishmania infantum [Gazanion 2012, Gazanion 2011]
- seed (activity during germination, overview); Vigna radiata var. radiata [Zheng 2005]
- small intestine; Rattus norvegicus [Shibata 1986]
- stem (highest level of expression); Arabidopsis thaliana [Wang 2007]

Post-translational modification:
- glycoprotein (contains 1.7% w/w mannose and 1.5% w/w N-acetylglucosamine); Mus musculus [Wintzerith 1980]

Variants:
- PNC1 overexpression suppresses the inhibitory effect of exogenously added nicotinamide on silencing, life span, and Hst1-mediated transcriptional repression; Saccharomyces cerevisiae [Gallo 2004]
- a gene disruption PncA mutant, a nicotinamidase/pyrazinamidase mutant, fails to replicate in HeLa cells and shows lower replication rates compared to the wild-type in macrophages, the mutant does not co-localize with host late endosomes or lysosomes, effects of gene disruption in vivo and in vitro, overview; Brucella abortus [Kim 2004]
- mutation of residues Cys133 and Phe68 is required for increasing pyrazinamidase activity 2.9 and 2.5fold, respectively. In addition, the change in the fourth residue involved in the ion metal binding (Glu65) is detrimental to pyrazinamidase activity decreasing it 6fold; Oceanobacillus iheyensis [Sanchez-Carron 2013]
- mutations in PNC-1 cause developmental and functional defects in the reproductive system. The development of the gonad is delayed, four uterine cells die by necrosis and the mutant animals are egg-laying defective. The temporal delay in gonad development results from depletion of the salvage pathway product NAD+, whereas the uv1 cell necrosis and egg-laying defects result from accumulation of the substrate nicotinamide, phenotype, overview. The bacterial food source partially compensates for pnc-1 reproductive defects. Although the secreted isoform is sufficient to rescue all phenotypes, the concentrations of NAD+ and nicotinamide in the cytoplasm and/or cellular organelles presumably elicit phenotypes; Caenorhabditis elegans [Vrablik 2009]
- A171V (mutation has no effect on the complex's stability); Mycobacterium tuberculosis [Pitaloka 2024]
- C133A (site-directed mutagenesis, the mutation affectes the active site cavity, and enhances the binding of pyrazinamide compared to the wild-type enzyme); Oceanobacillus iheyensis [Sanchez-Carron 2013]
- C136A (the mutant is unable to catalyze nicotinamide hydrolysis); Streptococcus pneumoniae [French 2010a]
- C136S (inactive); Streptococcus pneumoniae [French 2010b]
- C136S (the mutant is unable to catalyze nicotinamide hydrolysis); Streptococcus pneumoniae [French 2010a]
- C138A (significant decrease in enzyme activity); Mycobacterium tuberculosis [Zhang 2008]
- C161A (inactive); Leishmania infantum [Gazanion 2012, Gazanion 2011]
- C167A (site-directed mutagenesis, inactive mutant, no rescue the inhibition of NAD+-dependent histone deacetylase, i.e. HDAC, activity of Sir2 by nicotinamide); Saccharomyces cerevisiae [Gallo 2004]
- C167A (the mutant shows most strongly decreased kcat value compared to the wild type enzyme (below the assay detection limit)); Saccharomyces cerevisiae [Smith 2012]
- D12A (frequent mutations in multi-drug resistant Mycobacterium tuberculosis. The mutation increases the binding cavity, thereby destabilizing the binding of pyrazinamide in the cavity. The mutations strongly disturbs the communication among the catalytic triad (Asp8, Lys98 and Cys138). The mutation greatly disturbs the oxyanion hole formation. The mutations destabilizes the interaction between Fe2+ ion and Asp49, His51, His57 and His71); Mycobacterium tuberculosis [Junaid 2020]
- D12A (mutation affects regions Gln10-His43, Phe50-Gly75 and disturbs the communication among the catalytic triad residues Asp8, Lys98 and Cys138 and the oxyanion hole formation. The mutation destabilizes the interaction between Fe2+ ion and Asp49, His51, His57 and His71); Mycobacterium tuberculosis [Junaid 2020]
- D49A (significant decrease in enzyme activity); Mycobacterium tuberculosis [Zhang 2008]
- D51A (the zinc-binding mutant shows decreased kcat value compared to the wild type enzyme); Saccharomyces cerevisiae [Smith 2012]
- D51N (the zinc-binding mutant shows decreased kcat value compared to the wild type enzyme); Saccharomyces cerevisiae [Smith 2012]
- D8A (significant decrease in enzyme activity); Mycobacterium tuberculosis [Zhang 2008]
- D8A (the mutant shows 770fold decreased kcat value compared to the wild type enzyme); Saccharomyces cerevisiae [Smith 2012]
- D8E (the mutant shows 100fold decreased kcat value compared to the wild type enzyme); Saccharomyces cerevisiae [Smith 2012]
- D8N (the mutant shows 1000fold decreased kcat value compared to the wild type enzyme); Saccharomyces cerevisiae [Smith 2012]
- E65H (site-directed mutagenesis, the mutation highly reduces the activity with pyrazinamide compared to the wild-type enzyme); Oceanobacillus iheyensis [Sanchez-Carron 2013]
- F68W (site-directed mutagenesis, the mutation affectes the active site cavity, and enhances the binding of pyrazinamide compared to the wild-type enzyme); Oceanobacillus iheyensis [Sanchez-Carron 2013]
- F68W/C133A (site-directed mutagenesis, the mutation affectes the active site cavity, and enhances the binding of pyrazinamide compared to the wild-type enzyme); Oceanobacillus iheyensis [Sanchez-Carron 2013]
- G97D (frequent mutations in multi-drug resistant Mycobacterium tuberculosis. The mutation increases the binding cavity, thereby destabilizing the binding of pyrazinamide in the cavity. The mutation disturbs the oxyanion hole formation. The mutations destabilizes the interaction between Fe2+ ion and Asp49, His51, His57 and His71); Mycobacterium tuberculosis [Junaid 2020]
- G97D/Q10P (mutation affects regions Gln10-His43, Phe50-Gly75 and disturbs the communication among the catalytic triad residues Asp8, Lys98 and Cys138, and the mutation destabilizes the interaction between Fe2+ ion and Asp49, His51, His57 and His71); Mycobacterium tuberculosis [Junaid 2020]
- H51A (significant decrease in enzyme activity); Mycobacterium tuberculosis [Zhang 2008]
- H53A (the zinc-binding mutant shows decreased kcat value compared to the wild type enzyme); Saccharomyces cerevisiae [Smith 2012]
- H57A (significant decrease in enzyme activity); Mycobacterium tuberculosis [Zhang 2008]
- H57D (the mutant has reduced Mn2+ content and shows a 6fold and 38fold decrease in kcat value for nicotinamide and pyrazinamide, respectively); Mycobacterium tuberculosis [Seiner 2010]
- H71A (significant decrease in enzyme activity); Mycobacterium tuberculosis [Zhang 2008]
- H82R (mutation affects the coordination state of the Fe2+ ion, changing the flexibility, stability, and fluctuation, which leads to an unstable complex and dissociation of PZA from the PZAse binding site); Mycobacterium tuberculosis [Pitaloka 2024]
- H94A (the zinc-binding mutant shows decreased kcat value compared to the wild type enzyme); Saccharomyces cerevisiae [Smith 2012]
- K103A (the mutant has only 0.15% of the catalytic activity of the native enzyme); Streptococcus pneumoniae [French 2010a]
- K104A (site-directed mutagenesis, the mutant shows 98.55% reduced activity compared to the wild-type enzyme); Oceanobacillus iheyensis [Sanchez-Carron 2013]
- K122A (the mutant shows 16fold decreased kcat value compared to the wild type enzyme); Saccharomyces cerevisiae [Smith 2012]
- K122R (the mutant shows 770fold decreased kcat value compared to the wild type enzyme); Saccharomyces cerevisiae [Smith 2012]
- K96A (significant decrease in enzyme activity); Mycobacterium tuberculosis [Zhang 2008]
- P62L (mutation has no effect on the complex's stability); Mycobacterium tuberculosis [Pitaloka 2024]
- Q10P (frequent mutations in multi-drug resistant Mycobacterium tuberculosis. The mutation increases the binding cavity, thereby destabilizing the binding of pyrazinamide in the cavity. The mutations strongly disturbs the communication among the catalytic triad (Asp8, Lys98 and Cys138). The mutation disturbs the oxyanion hole formation. The mutations destabilizes the interaction between Fe2+ ion and Asp49, His51, His57 and His71); Mycobacterium tuberculosis [Junaid 2020]
- Q10P (mutation affects regions Gln10-His43, Phe50-Gly75 and disturbs the communication among the catalytic triad residues Asp8, Lys98 and Cys138, and the mutation destabilizes the interaction between Fe2+ ion and Asp49, His51, His57 and His71); Mycobacterium tuberculosis [Junaid 2020]
- Q96A (site-directed mutagenesis, the mutant shows similar activity with nicotinamide and increased activity with 5-methyl nicotinamide compared to the wild-type enzyme); Oceanobacillus iheyensis [Sanchez-Carron 2013]
- Q96K (site-directed mutagenesis, the mutant shows 62.7% reduced activity compared to the wild-type enzyme); Oceanobacillus iheyensis [Sanchez-Carron 2013]
- R97A (the mutant is a robust nicotinamidase and is nearly as good as the native enzyme); Streptococcus pneumoniae [French 2010a]
- S104A (partial loss of enzyme activity); Mycobacterium tuberculosis [Zhang 2008]
- S66P (mutation affects the coordination state of the Fe2+ ion, changing the flexibility, stability, and fluctuation, which leads to an unstable complex and dissociation of PZA from the PZAse binding site); Mycobacterium tuberculosis [Pitaloka 2024]
- S95A (partial loss of enzyme activity); Mycobacterium tuberculosis [Zhang 2008]
- T12Q (site-directed mutagenesis, the mutant shows 98.42% reduced activity compared to the wild-type enzyme); Oceanobacillus iheyensis [Sanchez-Carron 2013]
- T87M (mutation affects the coordination state of the Fe2+ ion, changing the flexibility, stability, and fluctuation, which leads to an unstable complex and dissociation of PZA from the PZAse binding site); Mycobacterium tuberculosis [Pitaloka 2024]

Subunits:
- x * 21200, HPLC/ESI-MS; uncultured Acidobacteria bacterium [Zapata-Perez 2017]
- x * 22900, calculated from amino acid sequence; Leishmania infantum [Gazanion 2011]
- x * 24000, SDS-PAGE; Leishmania infantum [Gazanion 2011]
- x * 25000, SDS-PAGE; Riemerella anatipestifer [Wang 2016]
- x * 48000, SDS-PAGE; Drosophila melanogaster [Balan 2008]
- x * 50000; Mycolicibacterium smegmatis [Guo 2000]
- x * 60000, SDS-PAGE; Oryctolagus cuniculus [Gillam 1973]
- dimer; Acinetobacter baumannii [Fyfe 2009]
- dimer (2 * 21100, mass spectrometry); Oceanobacillus iheyensis [Sanchez-Carron 2013]
- dimer (2 * 23000, SDS-PAGE); unidentified [Zapata-Perez 2016]
- dimer (2 * 26000, SDS-PAGE); Pseudomonas sp. [Kgayama 1990]
- dimer (both dimers and tetramers are observed in crystals, but only dimers are observed in solution); Bacillus velezensis [Shang 2018]
- homodimer; Acidilobus saccharovorans [Stekhanova 2014a]
- homodimer (2 * 20500-20700, about, recombinant enzyme, SDS-PAGE and mass spectrometry. Homodimers show a slightly lower specific enzyme activity compared to monomers. Enzyme dimers are dissociated into monomers in response to reducing conditions, disulfide bonds C72-C138 and C138-C138 stabilize the quaternary structure of the enzyme homodimer, quarternary structure analysis, structural model of enzyme homodimer, overview); Mycobacterium tuberculosis [Rueda 2014]
- homodimer (in solution the protein exists as a dimer with a small admixture of tetrameric form); Acidilobus saccharovorans [Stekhanova 2014b]
- homotetramer (4 * 21400, calculated from amino acid sequence); Streptococcus pneumoniae [French 2010b]
- monomer; Mycobacterium tuberculosis [Zhang 2008]
- monomer (1 * 20500-20700, about, recombinant enzyme, SDS-PAGE and mass spectrometry. Homodimers show a slightly lower specific enzyme activity compared to monomers. Enzyme dimers are dissociated into monomers in response to reducing conditions, disulfide bonds C72-C138 and C138-C138 stabilize the quaternary structure of the enzyme homodimer, quarternary structure analysis, overview); Mycobacterium tuberculosis [Rueda 2014]
- monomer (1 * 34000, SDS-PAGE); Saccharomyces cerevisiae [Yan 1987]
- tetramer (2 * 65000 + 2 * 50000, SDS-PAGE); Mus musculus [Wintzerith 1980]
- tetramer (4 * 60000, rabbit, SDS-PAGE); Oryctolagus cuniculus [Albizati 1972]
- tetramer (both dimers and tetramers are observed in crystals, but only dimers are observed in solution); Bacillus velezensis [Shang 2018]

Molecular weight:
- 20890 Da (determined by analytical ultracentrifugation and mass spectrometry); Mycobacterium tuberculosis [Zhang 2008]
- 21100 Da (2 * 21100, mass spectrometry); Oceanobacillus iheyensis [Sanchez-Carron 2013]
- 211000 Da (gel filtration); Oryctolagus cuniculus [Gillam 1973]
- 21200 Da (gel filtration); uncultured Acidobacteria bacterium [Zapata-Perez 2017]
- 21400 Da (4 * 21400, calculated from amino acid sequence); Streptococcus pneumoniae [French 2010b]
- 22900 Da (x * 22900, calculated from amino acid sequence); Leishmania infantum [Gazanion 2011]
- 230000 Da (gel electrophoresis); Mus musculus [Wintzerith 1980]
- 23900 Da (HPLC/ESI-MS); uncultured Acidobacteria bacterium [Zapata-Perez 2017]
- 24000 Da (x * 24000, SDS-PAGE); Leishmania infantum [Gazanion 2011]
- 25000 Da (SDS-PAGE); Riemerella anatipestifer [Wang 2016]
- 26000 Da (2 * 26000, SDS-PAGE); Pseudomonas sp. [Kgayama 1990]
- 30000 Da (gel filtration); Escherichia coli, Saccharomyces cerevisiae [Pardee 1971, Yan 1987]
- 34000 Da (1 * 34000, SDS-PAGE); Saccharomyces cerevisiae [Yan 1987]
- 39700 Da (dimeric enzyme, gel filtration); Mycobacterium tuberculosis [Rueda 2014]
- 42900 Da (gel filtration); Oceanobacillus iheyensis [Sanchez-Carron 2013]
- 43000 Da (gel filtration); Pseudomonas sp. [Kgayama 1990]
- 44600 Da; Acidilobus saccharovorans [Stekhanova 2014a]
- 46400 Da; Acidilobus saccharovorans [Stekhanova 2014b]
- 47000 Da (gel filtratrion and analytical ultracentrifugation); Acinetobacter baumannii [Fyfe 2009]
- 48000 Da (gel filtration); Flavobacterium peregrinum [Tanigawa 1972, Tanigawa 1980]
- 48000 Da (x * 48000, SDS-PAGE); Drosophila melanogaster [Balan 2008]
- 50000 Da (2 * 65000 + 2 * 50000, SDS-PAGE); Mus musculus [Wintzerith 1980]
- 50000 Da (x * 50000); Mycolicibacterium smegmatis [Guo 2000]
- 50300 Da (gel filtration); unidentified [Zapata-Perez 2016]
- 60000 Da (4 * 60000, rabbit, SDS-PAGE); Oryctolagus cuniculus [Albizati 1972]
- 60000 Da (x * 60000, SDS-PAGE); Oryctolagus cuniculus [Gillam 1973]
- 65000 Da (2 * 65000 + 2 * 50000, SDS-PAGE); Mus musculus [Wintzerith 1980]

pH optimum:
- 10; unidentified [Zapata-Perez 2016]
- 10 (at pH 8.0); uncultured bacterium [Zapata-Perez 2016]
- 6-6.5; Oceanobacillus iheyensis [Sanchez-Carron 2013]
- 6.5; Flavobacterium peregrinum [Tanigawa 1972, Tanigawa 1980]
- 6.5-8.5 (amidase activity); Oryctolagus cuniculus [Albizati 1972]
- 6.6; Flavobacterium peregrinum [Tanigawa 1980]
- 6.8-7.5; Mus musculus [Wintzerith 1980]
- 7; Mycobacterium tuberculosis, Alcaligenes sp. P156 [Zhang 2008, Hu 2019]
- 7-8; Saccharomyces cerevisiae [Smith 2012]
- 7-9; Pseudomonas sp. [Kgayama 1990]
- 7.2; Escherichia coli, Mus musculus [Pardee 1971, Wintzerith 1980]
- 7.5; Aspergillus niger, Mus musculus, Acidilobus saccharovorans [Sarma 1964, Wintzerith 1980, Stekhanova 2014a, Stekhanova 2014b]
- 7.5 (assay at); Caenorhabditis elegans [Vrablik 2009]
- 7.6 (assay at); Vigna radiata var. radiata [Zheng 2005]
- 8 (around pH 8.0); Mycobacterium tuberculosis [Seiner 2010]
- 8-10 (esterase); Oryctolagus cuniculus [Albizati 1972]
- 9; Thermus thermophilus [Taniguchi 2017]
- 9-10; Rattus norvegicus [Petrack 1965]
- 9.5-10; uncultured Acidobacteria bacterium [Zapata-Perez 2017]

pH range:
- 4-11 (activity range, profile overview); uncultured bacterium [Zapata-Perez 2016]
- 5-10.5 (pH 5.0: about 70% of maximal activity, pH 10.5: about 75% of maximal activity); Pseudomonas sp. [Kgayama 1990]
- 5-8 (activity range, marked decrease in activity below pH 5.0 and above pH 8.0); Oceanobacillus iheyensis [Sanchez-Carron 2013]
- 5.5-9.5 (pH 5.5: about 60% of maximal activity, pH 9.5: about 45% of maximal activity); Oryctolagus cuniculus [Albizati 1972]
- 6-10.5 (pH 6.0: about 40% of maximal activity, pH 10.5: about 45% of maximal activity); unidentified [Zapata-Perez 2016]
- 6-11 (pH 6.0: about 60% of maximal activity, pH 11.0: about 75% of maximal activity); uncultured Acidobacteria bacterium [Zapata-Perez 2017]
- 6-8 (pH 6.0: about 60% of maximal activity, pH 8.0: about 30% of maximal activity); Alcaligenes sp. P156 [Hu 2019]
- 6-9.5 (above 50% of the maximum activity is confirmed at a broad range of pHs from 6.0 to 9.5); Thermus thermophilus [Taniguchi 2017]
- 6.5-10 (hydrolysis of nicotinamide of a wide range of pH values); Acidilobus saccharovorans [Stekhanova 2014b]
- 7-11 (pH 7.0: about 35% of maximal activity, pH 11.0: about 30% of maximal activity); Rattus norvegicus [Petrack 1965]

Temperature optimum:
- 30 °C (assay at); Vigna radiata var. radiata, Caenorhabditis elegans [Zheng 2005, Vrablik 2009]
- 37 °C; Mus musculus [Wintzerith 1980]
- 40 °C; Aspergillus niger, Mycobacterium tuberculosis, Alcaligenes sp. P156 [Sarma 1964, Zhang 2008, Hu 2019]
- 45 °C; Oceanobacillus iheyensis [Sanchez-Carron 2013]
- 50 °C; unidentified [Zapata-Perez 2016]
- 50 °C (at 37°C); uncultured bacterium [Zapata-Perez 2016]
- 65 °C; Thermus thermophilus [Taniguchi 2017]
- 75 °C; Pseudomonas sp. [Kgayama 1990]
- 90 °C; Acidilobus saccharovorans [Stekhanova 2014a, Stekhanova 2014b]
- 90 °C (at pH 7.3 and pH 9.5); uncultured Acidobacteria bacterium [Zapata-Perez 2017]

Temperature range:
- 10-90 °C (activity range, profile overview); uncultured bacterium [Zapata-Perez 2016]
- 25-55 °C (activity range, below 25°C or above 55°C the enzyme loses most of its activity); Oceanobacillus iheyensis [Sanchez-Carron 2013]
- 30-50 °C (30°C: about 80% of maximal activity, 50°C: about 60% of maximal activity); Alcaligenes sp. P156 [Hu 2019]
- 37-55 °C (37°C: about 50% of maximal activity, 55°C: about 60% of maximal activity); unidentified [Zapata-Perez 2016]
- 40-100 °C (40°C: about 50% of maximal activity, 100°C: about 70% of maximal activity); uncultured Acidobacteria bacterium [Zapata-Perez 2017]
- 50-80 °C (50°C: about 75% of maximal activity, 80°C: about 60% of maximal activity); Thermus thermophilus [Taniguchi 2017]
- 55-80 °C (about 35% of maximal activity at 55°C and at 80°C); Pseudomonas sp. [Kgayama 1990]
- 60-100 °C (60°C: about 45% of maximal activity, 100°C: 85% of maximal activity); Acidilobus saccharovorans [Stekhanova 2014b]
- 65-98 °C (65°C: about 50% of maximal activity, 98°C: about 80% of maximal activity); Acidilobus saccharovorans [Stekhanova 2014a]

pH stability:
- 5-10 (37°C, 1 h, stable); Oryctolagus cuniculus [Albizati 1972]
- 5-9.5 (very stable nicotinamidase from acid (pH 5.0) to basic pHs (up to pH 9.5). Its stability is higher in sodium phosphate pH 7.3 and in glycine pH 9.5, maintaining 90% activity after 24 hours of incubation at such pHs. At lower pH values, the enzyme is less stable. It maintains 75% activity in sodium acetate pH 5.0 and pH 6.0 after 24 hours); uncultured Acidobacteria bacterium [Zapata-Perez 2017]
- 6-7.3 (purified recombinant wild-type enzyme, very stable at pH 6.0 and pH 7.3, where it maintains 40% and 30% residual activity, respectively, after 20 hours of incubation); Oceanobacillus iheyensis [Sanchez-Carron 2013]
- 6-8; Mycobacterium tuberculosis [Zhang 2008]
- 7-9.5 (37°C, 10 min, stable); Micrococcus luteus [Gadd 1974]

Thermal stability:
- ammonium sulfate at 1 M is able to produce a slight increase in its Tm (86.4°C) in comparison with that found in sodium phosphate pH 7.3. The nicotinamidase reaction products, nicotinic and pyrazinoic acids improved UbNic stability, increasing its Tm to 87.7°C and 87.1°C. Nicotinaldehyde and 5-bromonicotinaldehyde, increased Tm up to 92.7°C and 85.7°C; uncultured Acidobacteria bacterium [Zapata-Perez 2017]
- 25-70 °C; Mycobacterium tuberculosis [Zhang 2008]
- 37 °C (half-life: 2 h, stable in presence of 0.05 mM nicotinamide); Escherichia coli [Pardee 1971]
- 37 °C (stable for more than 3 h); Micrococcus luteus [Gadd 1974]
- 4-20 °C (purified recombinant wild-type enzyme, 20 h, stable); Oceanobacillus iheyensis [Sanchez-Carron 2013]
- 40 °C (pH 6.8, in presence of Co2+, 10 min, stable up to); Pseudomonas sp. [Kgayama 1990]
- 50 °C (10 min, 27% loss of activity); Micrococcus luteus [Gadd 1974]
- 50 °C (5 min, 50% loss of activity); Escherichia coli [Pardee 1971]
- 55 °C (half-life: 2.5 min); Mus musculus [Wintzerith 1980]
- 60 °C (1 h, 5% loss of activity); Thermus thermophilus [Taniguchi 2017]
- 60 °C (10 min, 76% loss of activity); Micrococcus luteus [Gadd 1974]
- 60 °C (t1/2: 180 min); Acidilobus saccharovorans [Stekhanova 2014a, Stekhanova 2014b]
- 65 °C (half-life: 1 min); Mus musculus [Wintzerith 1980]
- 70 °C (10 min, complete loss of activity); Pseudomonas sp. [Kgayama 1990]
- 71.3 °C (melting temperature in glycine (pH 10.0)); uncultured Acidobacteria bacterium [Zapata-Perez 2017]
- 73.1 °C (melting temperature in CAPS (pH 11.0)); uncultured Acidobacteria bacterium [Zapata-Perez 2017]
- 73.1 °C (melting temperature in sodium acetate (pH 4.0)); uncultured Acidobacteria bacterium [Zapata-Perez 2017]
- 80 °C (1 h, 80% loss of activity); Thermus thermophilus [Taniguchi 2017]
- 80 °C (t1/2: 35 min); Acidilobus saccharovorans [Stekhanova 2014a, Stekhanova 2014b]
- 84.7 °C (melting temperature in glycine buffer pH 9.0); uncultured Acidobacteria bacterium [Zapata-Perez 2017]
- 84.8 °C (melting temperature in sodium phosphate buffer pH 7.3); uncultured Acidobacteria bacterium [Zapata-Perez 2017]

References:
[Shibata 1986] Shibata, K.; Hayakawa, T.; Iwai, K. Tissue distribution of the enzymes concerned with the biosynthesis of NAD in rats (1986), Agric. Biol. Chem., 50, 3037-3041.
[Sarma 1964] Sarma, D.S.; Rajalakshmi, S.; Sarma, P. Studies on the enzymes involved in nicotinamide adenine dinucleotide metabolism in Aspergillus niger (1964), Biochim. Biophys. Acta, 81, 311-322.
[Petrack 1965] Petrack, B.; Greengard, P.; Craston, N.; Sheppy, F. Nicotinamide deaminase from mammalian liver (1965), J. Biol. Chem., 240, 1725-1730.
[Pardee 1971] Pardee, B.P. Hyperproduction and purification of nicotinamide deamidase, a microconstitutive enzyme of Escherichia coli (1971), J. Biol. Chem., 246, 6792-6796.
[Albizati 1972] Albizati, L.D.; Hedrick, J.L. Active-site studies on rabbit liver nicotinamide deamidase (1972), Biochemistry, 11, 1508-1516.
[Tanigawa 1972] Tanigawa, J.; Shimiyama, M.; Dohi, K.; Ueda, I. Purification and properties of nicotinamide deamidase from Flavobacterium peregrinum (1972), J. Biol. Chem., 247, 8036-8042.
[Gillam 1973] Gillam, S.S.; Watson, J.G.; Chaykin, S. Nicotinamide deamidase from rabbit liver. 3. Inhibition and sedimentation studies (1973), Arch. Biochem. Biophys., 157, 268-284.
[Gadd 1974] Gadd, R.E.A.; Johson, W.J. Kinetic studies of nicotinamide deaminase from Micrococcus lysodeikticus (1974), Int. J. Biochem., 5, 397-407.
[Wintzerith 1980] Wintzerith, M.; Dierich, A.; Mandel, P. Purification and characterization of a nicotinamide deamidase released into the growth medium of neuroblastoma in vitro (1980), Biochim. Biophys. Acta, 613, 191-202.
[Tanigawa 1980] Tanigawa, Y.; Shimiyama, M.; Ueda, I. Nicotinamide deamidase from Flavobacterium peregrinum (1980), Methods Enzymol., 66, 132-136.
[Yan 1987] Yan, C.; Sloan, D.L. Purification and characterization of nicotinamide deamidase from yeast (1987), J. Biol. Chem., 262, 9082-9087.
[Guo 2000] Guo, M.; Sun, Z.; Zhang, Y. Mycobacterium smegmatis has two pyrazinamidase enzymes PncA and PzaA (2000), J. Bacteriol., 182, 3881-3884.
[Zrez 1990] Zrez, C.R.; Roth, E.F.; Schulman, S.; Tanaka, K.R. Increased nicotinamideadenine dinucleotide content and synthesis in Plasmodium falciparum - infected human erythrocytes (1990), Blood, 75, 1705-1710.
[Raynaud 1998] Raynaud, C.; Etienne, G.; Peyron, P.; Laneelle, M.A.; Daffe, M. Extracellular enzyme activities potentially involved in the pathogenicity of Mycobacterium tuberculosis (1998), Microbiology, 144, 577-587.
[Kgayama 1990] Kgayama, T.; Ohe, T. Purification and properties of an aromatic amidase from Pseudomonas sp. GDI 211 (1990), Agric. Biol. Chem., 54, 2565-2571.
[Zheng 2005] Zheng, X.Q.; Hayashibe, E.; Ashihara, H. Changes in trigonelline (N-methylnicotinic acid) content and nicotinic acid metabolism during germination of mungbean (Phaseolus aureus) seeds (2005), J. Exp. Bot., 56, 1615-1623.
[Kim 2004] Kim, S.; Kurokawa, D.; Watanabe, K.; Makino, S.i.; Shirahata, T.; Watarai, M. Brucella abortus nicotinamidase (PncA) contributes to its intracellular replication and infectivity in mice (2004), FEMS Microbiol. Lett., 234, 289-295.
[Gallo 2004] Gallo, C.M.; Smith, D.L.; Smith, J.S. Nicotinamide clearance by Pnc1 directly regulates Sir2-mediated silencing and longevity (2004), Mol. Cell. Biol., 24, 1301-1312.
[Zhang 2008] Zhang, H.; Deng, J.Y.; Bi, L.J.; Zhou, Y.F.; Zhang, Z.P.; Zhang, C.G.; Zhang, Y.; Zhang, X.E. Characterization of Mycobacterium tuberculosis nicotinamidase/pyrazinamidase (2008), FEBS J., 275, 753-762.
[Wang 2007] Wang, G.; Pichersky, E. Nicotinamidase participates in the salvage pathway of NAD biosynthesis in Arabidopsis (2007), Plant J., 49, 1020-1029.
[Balan 2008] Balan, V.; Miller, G.S.; Kaplun, L.; Balan, K.; Chong, Z.Z.; Li, F.; Kaplun, A.; VanBerkum, M.F.; Arking, R.; Freeman, D.C.; Maiese, K.; Tzivion, G. Life span extension and neuronal cell protection by Drosophila nicotinamidase (2008), J. Biol. Chem., 283, 27810-27819.
[Fyfe 2009] Fyfe, P.; Rao, V.; Zemla, A.; Cameron, S.; Hunter, W. Specificity and mechanism of Acinetobacter baumanii nicotinamidase: Implications for activation of the front-line tuberculosis drug pyrazinamide (2009), Angew. Chem. Int. Ed. Engl., 48, 9176-9179.
[Vrablik 2009] Vrablik, T.L.; Huang, L.; Lange, S.E.; Hanna-Rose, W. Nicotinamidase modulation of NAD+ biosynthesis and nicotinamide levels separately affect reproductive development and cell survival in C. elegans (2009), Development, 136, 3637-3646.
[French 2010a] French, J.B.; Cen, Y.; Vrablik, T.L.; Xu, P.; Allen, E.; Hanna-Rose, W.; Sauve, A.A. Characterization of nicotinamidases: steady state kinetic parameters, classwide inhibition by nicotinaldehydes, and catalytic mechanism (2010), Biochemistry, 49, 10421-10439.
[French 2010b] French, J.B.; Cen, Y.; Sauve, A.A.; Ealick, S.E. High-resolution crystal structures of Streptococcus pneumoniae nicotinamidase with trapped intermediates provide insights into the catalytic mechanism and inhibition by aldehydes (2010), Biochemistry, 49, 8803-8812.
[Seiner 2010] Seiner, D.R.; Hegde, S.S.; Blanchard, J.S. Kinetics and inhibition of nicotinamidase from Mycobacterium tuberculosis (2010), Biochemistry, 49, 9613-9619.
[Smith 2012] Smith, B.C.; Anderson, M.A.; Hoadley, K.A.; Keck, J.L.; Cleland, W.W.; Denu, J.M. Structural and kinetic isotope effect studies of nicotinamidase (Pnc1) from Saccharomyces cerevisiae (2012), Biochemistry, 51, 243-256.
[Gazanion 2012] Gazanion, E.; Seblova, V.; Votypka, J.; Vergnes, B.; Garcia, D.; Volf, P.; Sereno, D. Leishmania infantum nicotinamidase is required for late-stage development in its natural sand fly vector, Phlebotomus perniciosus (2012), Int. J. Parasitol., 42, 323-327.
[Gazanion 2011] Gazanion, E.; Garcia, D.; Silvestre, R.; Gerard, C.; Guichou, J.F.; Labesse, G.; Seveno, M.; Cordeiro-Da-Silva, A.; Ouaissi, A.; Sereno, D.; Vergnes, B. The Leishmania nicotinamidase is essential for NAD+ production and parasite proliferation (2011), Mol. Microbiol., 82, 21-38.
[Stekhanova 2014a] Stekhanova, T.N.; Bezsudnova, E.Y.; Mardanov, A.V.; Osipov, E.M.; Ravin, N.V.; Skryabin, K.G.; Popov, V.O. Nicotinamidase from the thermophilic archaeon Acidilobus saccharovorans: structural and functional characteristics (2014), Biochemistry, 79, 54-61.
[Stekhanova 2014b] Stekhanova, T.N.; Bezsudnova, E.Y.; Mardanov, A.V.; Osipov, E.M.; Ravin, N.V.; Skryabin, K.G.; Popov, V.O. Nicotinamidase from the thermophilic archaeon Acidilobus saccharovorans: structural and functional characteristics (2014), Biochemistry (Moscow), 79, 54-61.
[Sanchez-Carron 2013] Sanchez-Carron, G.; Garcia-Garcia, M.I.; Zapata-Perez, R.; Takami, H.; Garcia-Carmona, F.; Sanchez-Ferrer, A. Biochemical and mutational analysis of a novel nicotinamidase from Oceanobacillus iheyensis HTE831 (2013), PLoS ONE, 8, e56727.
[Rueda 2014] Rueda, D.; Sheen, P.; Gilman, R.H.; Bueno, C.; Santos, M.; Pando-Robles, V.; Batista, C.V.; Zimic, M. Nicotinamidase/pyrazinamidase of Mycobacterium tuberculosis forms homo-dimers stabilized by disulfide bonds (2014), Tuberculosis, 94, 644-648.
[Wang 2016] Wang, X.; Liu, B.; Dou, Y.; Fan, H.; Wang, S.; Li, T.; Ding, C.; Yu, S. The Riemerella anatipestifer AS87_01735 gene encodes nicotinamidase PncA, an important virulence factor (2016), Appl. Environ. Microbiol., 82, 5815-5823 .
[Shang 2018] Shang, F.; Chen, J.; Wang, L.; Jin, L.; Zou, L.; Bu, T.; Dong, Y.; Ha, N.C.; Nam, K.H.; Quan, C.; Xu, Y. Crystal structure of the nicotinamidase/pyrazinamidase PncA from Bacillus subtilis (2018), Biochem. Biophys. Res. Commun., 503, 2906-2911 .
[Zapata-Perez 2016] Zapata-Perez, R.; Garcia-Saura, A.G.; Jebbar, M.; Golyshin, P.N.; Sanchez-Ferrer, A. Combined whole-cell high-throughput functional screening for identification of new nicotinamidases/pyrazinamidases in metagenomic/polygenomic libraries (2016), Front. Microbiol., 7, 1915 .
[Taniguchi 2017] Taniguchi, H.; Sungwallek, S.; Chotchuang, P.; Okano, K.; Honda, K. A key enzyme of the NAD+ salvage pathway in Thermus thermophilus characterization of nicotinamidase and the impact of its gene deletion at high temperatures (2017), J. Bacteriol., 199, e00359-17 .
[Zapata-Perez 2017] Zapata-Perez, R.; Martinez-Monino, A.B.; Garcia-Saura, A.G.; Cabanes, J.; Takami, H.; Sanchez-Ferrer, A. Biochemical characterization of a new nicotinamidase from an unclassified bacterium thriving in a geothermal water stream microbial mat community (2017), PLoS ONE, 12, e0181561 .
[Hu 2019] Hu, C.; Zhao, S.; Li, K.; Yu, H. Microbial degradation of nicotinamide by a strain Alcaligenes sp. P156 (2019), Sci. Rep., 9, 3647 .
[Junaid 2020] Junaid, M.; Li, C.-D.; Li, J.; Khan, A.; Shujait Ali, S.; Jamal, S.B.; Saud, S.; Ali, A.; Wei, D. Structural insights of catalytic mechanism in mutant pyrazinamidase of Mycobacterium tuberculosis (2020), J. Biomol. Struct. Dyn., 39, 3172-3185.
[Pitaloka 2024] Pitaloka, D.A.E.; Arfan, A.; Ramadhan, D.S.F.; Chaidir, L. Insights from the molecular mechanism of pyrazinamide to mutated pyrazinamidase linked to the pncA gene in clinical isolates of Mycobacterium tuberculosis (2024), J. Biomol. Struct. Dyn., 42, 759-765.